Caption: The metabolic pathways (hsa01100) is provided by KEGG database: the genes marked “red” are the subtype-specific genes in this pathway
Paper: Colorectal cancer subtype identification from differential gene expression levels using minimalist deep learning. Shaochuan Li, et al. BioData Min. 2022;15:12. PMC9034628, F9
Pathway figure: Colorectal cancer subtype identification from differential gene expression levels using minimalist deep learning
